PCNX4
Organism: Homo sapiens
Identifier: Q63HM2
Protein name: Pecanex-like protein 4

Regulation collected from pathway and interaction resources:
1. AR (Androgen receptor) regulates transcription of PCNX4 [HTRIdb; PMID 20610535]
2. FOXP3 (Forkhead box protein P3) regulates transcription of PCNX4 [HTRIdb; PMID 20554955]
3. Binding partners, no direction known: FBP1 [HPRD, SPIKE; PMID 16189514]

Intercellular roles and location: intracellular, transmembrane